Ligand: [125I]BH-MIT1
Type: peptide

Targets:
- PKR1 [PROKR1] (agonist; pIC50 8.4; human; PMID 12054613)
- PKR2 [PROKR2] (agonist; pIC50 9.2; human; PMID 12054613)